# 4-methylcatechol:oxygen 1,2-oxidoreductase(decyclizing)
KEGG reaction R05299

Equation:
4-Methylcatechol + Oxygen <=> 3-Methyl-cis,cis-hexadienedioate

Compounds:
Oxygen (C00007, O2)
3-Methyl-cis,cis-hexadienedioate (C04112, C7H8O4)
4-Methylcatechol (C06730, C7H8O2)

Substrate-product pairs:
3-Methyl-cis,cis-hexadienedioate / 4-Methylcatechol (RC00388)

Pathways:
Toluene degradation (map00623)
Microbial metabolism in diverse environments (map01120)
Degradation of aromatic compounds (map01220)

Enzymes:
1.99.2.3 Transferred to (EC 1.13.11.1)

Orthologs:
catechol 1,2-dioxygenase (catA, K03381)
